Reaction: diphosphate + AMP + an L-cysteinyl-[tRNACys] = a tRNACys + ATP + L-cysteine
Not balanced or not checked.

The same reaction in each source database:
- MetaCyc: a tRNACys + L-cysteine + ATP => an L-cysteinyl-[tRNACys] + diphosphate + AMP
- ModelSEED: ATP + L-Cysteine + CYS-tRNAs = PPi + AMP + H+ + Charged-CYS-tRNAs

Names: cysteinyl-transferRNA synthetase; CYSTEINE--TRNA-LIGASE-RXN.c; L-cysteine:tRNACys ligase (AMP-forming); cysteine translase; cysteine-tRNA ligase; cysteinyl-tRNA synthetase; cysteinyl-transfer ribonucleate synthetase; CYSTEINE--TRNA-LIGASE-RXN.n; cysteine--tRNA ligase
EC numbers: 6.1.1.16 (cysteine--tRNA ligase)
Source identifiers: MetaCyc CYSTEINE--TRNA-LIGASE-RXN, ModelSEED rxn19348, ModelSEED rxn38065
MetaNetX MNXR115795
